EC 2.8.2.4: estrone sulfotransferase (BRENDA) (part 2 of 6)

Lee, Y.C.; Komatsu, K.; Driscoll, W.J.; Strott, C. Structural and functional characterization of estrogen sulfotransferase isoforms: distinct catalytic and high affinity binding activities (1994), Mol. Endocrinol., 8, 1627-1635.
Organisms: Cavia porcellus
Protein: guinea pig; NIH inbred strain 2
Natural substrates and products: 3'-phosphoadenylylsulfate + estradiol <=> adenosine 3',5'-bisphosphate + estradiol 3-sulfate; 3'-phosphoadenylylsulfate + estrone <=> adenosine 3',5'-bisphosphate + estrone 3-sulfate
Localisation: cytosol
Source tissue: adrenal gland
Molecular weight: 34000 Da (SDS-PAGE)
pI: 5.2 (multiple charge isoforms, isoelectric focusing); 5.2 (4 individual isoforms, isoelectric focusing)
Cloning: EST expressed by CHO-K1 cells transfected with gpEST cDNA
Purification: partially
Names used: EST

Tomizuka, T.; Oeda, T.; Tamura, Y.; Yoshida, S.; Strott, C.A. Characterization of guinea pig estrogen sulfotransferase expressed by Chinese hamster ovary cell-K1 stable transfectants (1994), Endocrinology, 135, 938-943.
Organisms: Cavia porcellus
Protein: guinea pig
Substrates and products: 3'-phosphoadenylylsulfate + estriol -> adenosine 3',5'-bisphosphate + estriol 3-sulfate; 3'-phosphoadenylylsulfate + estrone -> adenosine 3',5'-bisphosphate + estrone 3-sulfate
Inhibitors (-): 3'-phosphoadenylylsulfate (competitive inhibition)
Ki: 0.00052 mM for 3'-phosphoadenylylsulfate (pH 7.4, 37°C, competitive inhibition)
KM: 0.00004 mM for estriol (pH 7.4, 37°C); 0.00006 mM for estrone (pH 7.4, 37°C); 0.00007 mM for 17beta-estradiol (pH 7.4, 37°C); 0.0012 mM for 3'-phosphoadenylylsulfate (pH 7.4, 37°C)
Localisation: cytosol
Molecular weight: 34000 Da (native and recombinant enzyme, immunoblot analysis)
pI: 5.2 (isoelectric focusing, multiple charge isoforms); 5.4 (isoelectric focusing, multiple charge isoforms); 5.5 (isoelectric focusing, multiple charge isoforms); 6.4 (isoelectric focusing, multiple charge isoforms)
Cloning: EST cloned and expressed by CHO-K1 cells stably transfected with plasmid pcDNAI/Neo eukaryotic expression vector

Falany, J.L.; Krasnykh, V.; Mikheeva, G.; Falany, C.N. Isolation and expression of an isoform of rat estrogen sulfotransferase (1995), J. Steroid Biochem. Mol. Biol., 52, 35-44.
Organisms: Rattus norvegicus
Protein: rat
Substrates and products: 3'-phosphoadenylylsulfate + 17beta-estradiol <=> adenosine 3',5'-bisphosphate + estradiol 3-sulfate (isoform rEST-6); 3'-phosphoadenylylsulfate + estrone <=> adenosine 3',5'-bisphosphate + estrone 3-sulfate (isoform rEST-6); isoform rEST-6 selectively expressed in male rats sulfates estrogens, but dehydroepiandrosterone, pregnenolone, cortisol or testosterone are no substrates
Metals and ions: varying the Mg2+ concentration from 0-10 mM in the beta-estradiol sulfation reaction does not affect the sulfation activity of isoform rEST-6
Inhibitors (-): 17beta-estradiol (substrate inhibition); estrone (substrate inhibition)
Localisation: cytosol
Source tissue: liver
Molecular weight: 35300 Da (calculated from putative amino acid sequence)
Cloning: isoform rEST-6 cloned and expressed in Escherichia coli
Purification: isoform rEST-6
Names used: EST; rEST-6

Falany, J.L.; Falany, C.N. Regulation of estrogen sulfotransferase in human endometrial adenocarcinoma cells by progesterone (1996), Endocrinology, 137, 1395-1401.
Organisms: Homo sapiens
Protein: human
Substrates and products: 3'-phosphoadenylylsulfate + 17beta-estradiol <=> adenosine 3',5'-bisphosphate + estradiol 3-sulfate; 3'-phosphoadenylylsulfate + dopamine <=> adenosine 3',5'-bisphosphate + dopamine sulfate; 3'-phosphoadenylylsulfate + p-nitrophenol <=> adenosine 3',5'-bisphosphate + p-nitrophenyl sulfate
Activators (+): progesterone (specific induction by 0.01 mM, 7fold increase in sulfation of beta-estradiol, Ishikawa endometrial adenocarcinoma cells)
Localisation: cytosol
Source tissue: adenocarcinoma cell (Ishikawa endometrial adenocarcinoma)
Names used: hEST

Her, C.; Szumlanski, C.; Aksoy, I.A.; Weinshilboum, R.M. Human jejunal estrogen sulfotransferase and dehydroepiandrosterone sulfotransferase: immunochemical characterization of individual variation (1996), Drug Metab. Dispos., 24, 1328-1335.
Organisms: Homo sapiens
Protein: human
Substrates and products: 3'-phosphoadenylylsulfate + 17alpha ethinyl estradiol <=> adenosine 3',5'-bisphosphate + 17alpha ethinyl estradiol 3-sulfate
Localisation: cytoplasm
Source tissue: fetus; jejunum (jejunal mucosa); liver; small intestine
Cloning: EST cDNA cloned and expressed in COS-1 cells
Names used: EST

Kakuta, Y.; Petrotchenko, E.V.; Pedersen, L.C.; Negishi, M. The sulfuryl transfer mechanism. Crystal structure of a vanadate complex of estrogen sulfotransferase and mutational analysis (1998), J. Biol. Chem., 273, 27325-27330.
Organisms: Homo sapiens
Names used: EST; hEST
Organism: human

Zhang, H.; Varlamova, O.; Vargas, F.M.; Falany, C.N.; Leyh, T.S.; Varmalova, O. Sulfuryl transfer: the catalytic mechanism of human estrogen sulfotransferase (1998), J. Biol. Chem., 273, 10888-10892.
Organisms: Homo sapiens
Protein: human
Substrates and products: 3'-phosphoadenylylsulfate + 17beta-estradiol <=> adenosine 3',5'-bisphosphate + estradiol 3-sulfate
Inhibitors (-): 17beta-estradiol (partial substrate inhibitor); 3'-phosphoadenylylsulfate
Ki: 0.000013 mM for 17beta-estradiol (pH 6.3, 37°C); 0.00008 mM for 17beta-estradiol (pH 6.3, 37°C); 0.000155 mM for 3'-phosphoadenylylsulfate (pH 6.3, 37°C)
KM: 0.000005 mM for 17beta-estradiol (pH 6.3, 37°C); 0.000038 mM for adenosine 3',5'-bisphosphate (pH 6.3, 37°C); 0.000059 mM for 3'-phosphoadenylylsulfate (pH 6.3, 37°C)
kcat: 0.00267 s-1 for 17beta-estradiol (pH 6.3, 37°C, reverse reaction); 0.0217 s-1 for 17beta-estradiol (pH 6.3, 37°C forward reaction)
Subunits: dimer (2 * 35000, SDS-PAGE); dimer (2 * 35123, cDNA calculation)
Molecular weight: 35000 Da (2 * 35000, SDS-PAGE); 35123 Da (2 * 35123, cDNA calculation); 62000 Da (gel filtration)
pH optimum: 6.3
Thermal stability: 25 °C (half-life 2 h, glycerol prevents detectable deterioration of activity over 3 h)
Storage: -70°C, stable for several days
Cloning: EST cloned and expressed in Escherichia coli K1
Purification: recombinant enzyme
Names used: EST

Chetrite, G.S.; Kloosterboer, H.J.; Philippe, J.C.; Pasqualini, J.R.; Anticancer Res. 19, 269-275 (1999) Effect of Org OD14 (LIVIAL) and its metabolites on human estrogen sulphotransferase activity in the hormone-dependent MCF-7 and T-47D, and the hormone-independent MDA-MB-231, breast cancer cell lines
Organisms: Homo sapiens
Protein: human
Natural substrates and products: 3'-phosphoadenylylsulfate + estrone <=> adenosine 3',5'-bisphosphate + estrone 3-sulfate
Activators (+): 17-hydroxy-19-nor-7-methyl-17-pregn-5(10)-en-20-yn-3-one (Org OD14, active substance in Livial (R), 0.0005-0.00005 mM stimulates the formation of estrone by 40-60%, no effect in MDA-MB-231 cells)
Inhibitors (-): OrgOD14 (active substance in Livial (r), above 0.05 mM decreases significantly biosynthesis of estrone by 50-60%, no effect in MDA-MB-231 cells)
Localisation: cytosol
Source tissue: breast cancer cell line (hormone-dependent MCF-7 and T47D, hormone-independent MDA-MB-231); MCF-7 cell (hormone-dependent breast cancer cell line); MDA-MB-231 cell (hormone-independent breast cancer cell line); T47D cell (hormone-dependent breast cancer cell line)
Application: medicine (formation of inactive estrogen sulfates can cause a reduction in the estrogenic environment which confers a beneficial effect to Org OD14 reducing the risk of breast tumours in long-term hormone replacement treatment)

Pasqualini, J.R.; Chetrite, G.S. Estrone sulfatase versus estrone sulfotransferase in human breast cancer: potential clinical applications (1999), J. Steroid Biochem. Mol. Biol., 69, 287-292.
Organisms: Homo sapiens
Protein: human
Natural substrates and products: 3'-phosphoadenylylsulfate + estrone <=> adenosine 3',5'-bisphosphate + estrone 3-sulfate
Activators (+): 17-hydroxy-19-nor-7-methyl-17-pregn-5(10)-en-20-yn-3-one
Localisation: cytosol
Source tissue: breast cancer cell line
Application: medicine (potential clinical applications in breast cancer)

Petrotchenko, E.V.; Doerflein, M.E.; Kakuta, Y.; Pedersen, L.C.; Negishi, M. Substrate gating confers steroid specificity to estrogen sulfotransferase (1999), J. Biol. Chem., 274, 30019-30022.
Organisms: Mus musculus
Protein: mouse
Natural substrates and products: 3'-phosphoadenylylsulfate + estradiol <=> adenosine 3',5'-bisphosphate + estradiol 3-sulfate
Substrates and products: 3'-phosphoadenylylsulfate + androstenediol <=> adenosine 3',5'-bisphosphate + androstenediol sulfate (wild-type EST exhibits little ability to sulfate AD); 3'-phosphoadenylylsulfate + dehydroepiandrosterone <=> adenosine 3',5'-bisphosphate + dehydroepiandrosterone 3-sulfate
KM: 0.000025 mM for estradiol (pH 8.0, 37°C wild-type); 0.000032 mM for estradiol (pH 8.0, 37°C mutant Y81F); 0.000092 mM for estradiol (pH 8.0, 37°C mutant Y81L); 0.000235 mM for estradiol (pH 8.0, 37°C mutant Y81A); 0.000735 mM for estradiol (pH 8.0, 37°C mutant Y81L/F142L); 0.000812 mM for estradiol (pH 8.0, 37°C mutant F142L); 0.000868 mM for androstenediol (pH 8.0, 37°C mutant Y81L); 0.00125 mM for estradiol (pH 8.0, 37°C mutant F142A); 0.0029 mM for androstenediol (pH 8.0, 37°C mutant F142L); 0.003224 mM for androstenediol (pH 8.0, 37°C wild-type)
Variants: C84F (site-directed mutagenesis); C84Y (site-directed mutagenesis); F142A (site-directed mutagenesis); F142L (site-directed mutagenesis); F24A (site-directed mutagenesis); I146A (site-directed mutagenesis); M247G (site-directed mutagenesis); N86A (site-directed mutagenesis); R23A (site-directed mutagenesis); S148A (site-directed mutagenesis); Y149F (site-directed mutagenesis); Y240F (site-directed mutagenesis); Y81A (site-directed mutagenesis); Y81F (site-directed mutagenesis); Y81L (site-directed mutagenesis); Y81L/F142L (site-directed mutagenesis)
Cloning: EST cloned and expressed in Escherichia coli
Purification: recombinant enzyme

Qian, Y.; Song, W.C. Correlation between PAP-dependent steroid binding activity and substrate specificity of mouse and human estrogen sulfotransferases (1999), J. Steroid Biochem. Mol. Biol., 71, 123-131.
Organisms: Homo sapiens, Mus musculus
Protein: human [Homo sapiens]; mouse [Mus musculus]
Natural substrates and products: 3'-phosphoadenylylsulfate + estradiol <=> adenosine 3',5'-bisphosphate + estradiol 3-sulfate [Mus musculus, Homo sapiens]
Substrates and products: 3'-phosphoadenylylsulfate + dehydroepiandrosterone <=> adenosine 3',5'-bisphosphate + dehydroepiandrosterone 3-sulfate [Mus musculus, Homo sapiens]; 3'-phosphoadenylylsulfate + pregnenolone <=> adenosine 3',5'-bisphosphate + pregnenolone 3-sulfate [Homo sapiens]; dehydroepiandrosterone and pregnenolone are no substrates [Mus musculus]
Localisation: cytosol [Mus musculus, Homo sapiens]
Cloning: EST cDNA cloned and expressed as fusion protein in Escherichia coli using pGEX-4T-3 and in CHO cells using eukaryotic expression vector pCDNA3 [Mus musculus]
Names used: EST [Mus musculus, Homo sapiens]

Qian, Y.M.; Song, W.C. Regulation of estrogen sulfotransferase expression in Leydig cells by cyclic adenosine 3',5'-monophosphate and androgen (1999), Endocrinology, 140, 1048-1053.
Organisms: Mus musculus
Protein: mouse
Activators (+): cAMP (enzyme activity is induced by)
Source tissue: testis (localized exclusively to Leydig cells); testis (not expressed in the testis of the androgen-resitant Tfm mice)

Hempel, N.; Barnett, A.C.; Bolton-Grob, R.M.; Liyou, N.E.; McManus, M.E. Site-directed mutagenesis of the substrate-binding cleft of human estrogen sulfotransferase (2000), Biochem. Biophys. Res. Commun., 276, 224-230.
Organisms: Homo sapiens
Protein: human
Natural substrates and products: 3'-phosphoadenylylsulfate + estrone <=> adenosine 3',5'-bisphosphate + estrone 3-sulfate
Substrates and products: 3'-phosphoadenylylsulfate + 17beta-estradiol <=> adenosine 3',5'-bisphosphate + estradiol 3-sulfate; 3'-phosphoadenylylsulfate + dehydroepiandrosterone <=> adenosine 3',5'-bisphosphate + dehydroepiandrosterone 3-sulfate; 3'-phosphoadenylylsulfate + dopamine <=> adenosine 3',5'-bisphosphate + dopamine sulfate; 3'-phosphoadenylylsulfate + p-nitrophenol <=> adenosine 3',5'-bisphosphate + p-nitrophenyl sulfate (model substrate, sulfonated by SULT1E1)
KM: 0.00005 mM for dehydroepiandrosterone (pH 7.0, 37°C, SULT1E1-K85A); 0.0001 mM for estrone (pH 7.0, 37°C, SULT1E1-K85A); 0.0001 mM for 17beta-estradiol (pH 7.0, 37°C, SULT1E1-K85A); 0.0002 mM for dehydroepiandrosterone (pH 7.0, 37°C, SULT1E1-wild-type); 0.0002 mM for estrone (pH 7.0, 37°C, SULT1E1-wild-type); 0.0003 mM for 17beta-estradiol (pH 7.0, 37°C, SULT1E1-wild-type); 0.00046 mM for 3'-phosphoadenylylsulfate (pH 7.0, 37°C, SULT1E1-wild-type); 0.00069 mM for 3'-phosphoadenylylsulfate (pH 7.0, 37°C, mutant SULT1E1-K85A); 0.0036 mM for estrone (pH 7.0, 37°C, SULT1E1-V145E); 0.0082 mM for 17beta-estradiol (pH 7.0, 37°C, SULT1E1-V145E); 0.01318 mM for 3'-phosphoadenylylsulfate (pH 7.0, 37°C, mutant SULT1E1-V145E); 0.0607 mM for dehydroepiandrosterone (pH 7.0, 37°C, SULT1E1-wild-type); 0.0766 mM for p-nitrophenol (pH 7.0, 37°C, SULT1E1-wild-type); 0.2407 mM for dopamine (pH 7.0, 37°C, SULT1E1-V145E); 0.6248 mM for p-nitrophenol (pH 7.0, 37°C, SULT1E1-K85A); 0.9372 mM for p-nitrophenol (pH 7.0, 37°C, SULT1E1-V145E); 32.22 mM for dopamine (pH 7.0, 37°C, SULT1E1-wild-type); 79.35 mM for dopamine (pH 7.0, 37°C, SULT1E1-K85A)
Variants: H107A (site-directed mutagenesis, humSULT1E1, presence of a histidine residue at position 107 is essential for the production of a functional protein, substitution of this amino acid to alanine results in complete loss of activity towards all substrates tested); K85A (site-directed mutagenesis, humSULT1E1); V145E (site-directed mutagenesis, humSULT1E1)
Molecular weight: 35120 Da (calculated from amino acid sequence)
Names used: SULT1E1

Kester, M.H.; Bulduk, S.; Tibboel, D.; Meinl, W.; Glatt, H.; Falany, C.N.; Coughtrie, M.W.; Bergman, A.; Safe, S.H.; Kuiper, G.G.; Schuur, A.G.; Brouwer, A.; Visser, T.J. Potent inhibition of estrogen sulfotransferase by hydroxylated PCB metabolites: a novel pathway explaining the estrogenic activity of PCBs (2000), Endocrinology, 141, 1897-1900.
Organisms: Homo sapiens
Protein: human
Inhibitors (-): 2,2',3',4,4',5,5'-heptachloro[1,1'-biphenyl]-3-ol; 2,4,6-tribromophenol; 2,4,6-Trichlorophenol; 2,4,6-triiodophenol; 2-hydroxy-3,4,2',3',4'-pentachlorobiphenyl; 2-hydroxy-3,4,3',4'-tetrachlorobiphenyl; 2-hydroxy-4,5,3',4'-tetrachlorobiphenyl; 3,3'-(hydroxy)2-4,4'-dichlorobiphenyl; 3-hydroxy-2,4,5,3',4'-pentachlorobiphenyl; 3-hydroxy-4,5,2',3',4'-pentachlorobiphenyl; 3-hydroxy-4,5,3',4',5'-pentachlorobiphenyl; 3-hydroxy-4,5,3',4'-tetrachlorobiphenyl; 4,4'-(hydroxy)2-3,5,'3',5'-tetrachlorobiphenyl; 4-hydroxy-2',3',4',5'-tetrachlorobiphenyl; 4-hydroxy-2',4',6'-trichlorobiphenyl; 4-hydroxy-2,2',3',4',5'-pentachlorobiphenyl; 4-hydroxy-2,2',3',4',6'-pentachlorobiphenyl; 4-hydroxy-2,2',3',5',6'-pentachlorobiphenyl; 4-hydroxy-2,2',4',6'-tetrachlorobiphenyl; 4-hydroxy-2,3,5,2',3',4',5'-heptachlorobiphenyl; 4-hydroxy-2,3,5,2',3',4'-hexachlorobiphenyl; 4-hydroxy-2,3,5,2',4',5'-hexachlorobiphenyl; 4-hydroxy-2,3,5,6,2',4',5'-heptachlorobiphenyl; 4-hydroxy-3,2',3',4',5'-pentachlorobiphenyl; 4-hydroxy-3,2',3',4',6'-pentachlorobiphenyl; 4-hydroxy-3,2',3',5',6'-pentachlorobiphenyl; 4-hydroxy-3,2',4',6'-tetrachlorobiphenyl; 4-hydroxy-3,3',4'-trichlorobiphenyl; 4-hydroxy-3,5,2',3',4',5'-hexachlorobiphenyl; 4-hydroxy-3,5,2',3',4'-pentachlorobiphenyl; 4-hydroxy-3,5,3',4',5'-pentachlorobiphenyl; 4-hydroxy-3,5,3',4'-tetrachlorobiphenyl; 4-hydroxy-3,5,3',5'-tetrachlorobiphenyl; hydroxylated polychlorated biphenyls; 3,4,3',4'-tetrachlorbiphenyl is no inhibitor; Pentachlorophenol
Cloning: hEST cloned and expressed in Salmonella typhimurium
Names used: hEST

Otake, Y.; Nolan, A.L.; Walle, U.K.; Walle, T. Quercetin and resveratrol potently reduce estrogen sulfotransferase activity in normal human mammary epithelial cells (2000), J. Steroid Biochem. Mol. Biol., 73, 265-270.
Organisms: Homo sapiens
Protein: human
Substrates and products: 3'-phosphoadenylylsulfate + 17beta-estradiol <=> adenosine 3',5'-bisphosphate + estradiol 3-sulfate; 3'-phosphoadenylylsulfate + quercetin <=> adenosine 3',5'-bisphosphate + quercetin sulfate; 3'-phosphoadenylylsulfate + resveratrol <=> adenosine 3',5'-bisphosphate + resveratrol sulfate
Inhibitors (-): quercetin (competitive inhibition); resveratrol (competitive inhibition)
Ki: 0.00036 mM for resveratrol (pH 7.4, 37°C); 0.00058 mM for quercetin (pH 7.4, 37°C)
KM: 0.00032 mM for quercetin (pH 7.4, 37°C); 0.00058 mM for resveratrol (pH 7.4, 37°C)
Source tissue: epithelium (mammary epithelial cells)
Cloning: EST cDNA subcloned into pKK233-2 and expressed in Escherichia coli XL1-Blue
Purification: recombinant enzyme

Pai, T.G.; Suiko, M.; Sakakibara, Y.; Liu, M.C. Sulfation of Flavonoids and Other Phenolic Dietary Compounds by the Human Cytosolic Sulfotransferases (2001), Biochem. Biophys. Res. Commun., 285, 1175-1179.
Organisms: Homo sapiens
Protein: SULT1E1 (P49888) (human)
Natural substrates and products: 3'-phosphoadenylylsulfate + estrone <=> adenosine 3',5'-bisphosphate + estrone 3-sulfate
Substrates and products: 3'-phosphoadenylylsulfate + 17alpha ethinyl estradiol <=> adenosine 3',5'-bisphosphate + 17alpha ethinyl estradiol 3-sulfate; 3'-phosphoadenylylsulfate + butylated hydroxyanisole <=> adenosine 3',5'-bisphosphate + butylated hydroxyanisole sulfate; 3'-phosphoadenylylsulfate + catechin hydrate <=> adenosine 3',5'-bisphosphate + catechin hydrate sulfate; 3'-phosphoadenylylsulfate + daidzein <=> adenosine 3',5'-bisphosphate + daidzein sulfate; 3'-phosphoadenylylsulfate + epicatechin <=> adenosine 3',5'-bisphosphate + epicatechin sulfate; 3'-phosphoadenylylsulfate + epigallocatechin gallate <=> adenosine 3',5'-bisphosphate + epigallocatechin gallate sulfate; 3'-phosphoadenylylsulfate + genistein <=> adenosine 3',5'-bisphosphate + genistein 7-sulfate + genistein 4'-sulfate; 3'-phosphoadenylylsulfate + kaempferol <=> adenosine 3',5'-bisphosphate + kaempferol sulfate; 3'-phosphoadenylylsulfate + myricetin <=> adenosine 3',5'-bisphosphate + myricetin sulfate; 3'-phosphoadenylylsulfate + n-propyl gallate <=> adenosine 3',5'-bisphosphate + n-propyl gallate sulfate; 3'-phosphoadenylylsulfate + quercetin <=> adenosine 3',5'-bisphosphate + quercetin sulfate; caffeic acid, chlorogenic acid, BHT, and gallic acid are no substrates
Specific activity: 0.000158 µmol/min/mg (catechin hydrate as substrate); 0.000171 µmol/min/mg (daidzein as substrate); 0.000193 µmol/min/mg (genistein as substrate); 0.000343 µmol/min/mg (epigallocatechin gallate as substrate); 0.000351 µmol/min/mg (epicatechin as substrate); 0.000393 µmol/min/mg (butylated hydroxyanisole as substrate); 0.000452 µmol/min/mg (kaempferol as substrate); 0.000505 µmol/min/mg (17alpha-ethynylestradiol as substrate); 0.000526 µmol/min/mg (estrone as substrate); 0.000594 µmol/min/mg (myricetin as substrate); 0.000597 µmol/min/mg (n-propyl gallate as substrate); 0.00061 µmol/min/mg (quercetin as substrate)
Localisation: cytosol
Cloning: SULT1E1 cloned and expressed in Escherichia coli BL21 (DE3)
Application: medicine (development of flavonoid, isoflavonoid and phenolic inhibitors of the bioactivation of carcinogens by the enzyme)
Names used: SULT1E1

Song, W.C. Biochemistry and reproductive endocrinology of estrogen sulfotransferase (2001), Ann. N. Y. Acad. Sci., 948, 43-50.
Organisms: Bos taurus, Cavia porcellus, Homo sapiens, Mus musculus, Rattus norvegicus
Protein: guinea pig [Cavia porcellus]; human [Homo sapiens]; mouse [Mus musculus]; rat [Rattus norvegicus]
Natural substrates and products: 3'-phosphoadenylylsulfate + estradiol <=> adenosine 3',5'-bisphosphate + estradiol 3-sulfate [Cavia porcellus, Homo sapiens]; 3'-phosphoadenylylsulfate + estradiol <=> adenosine 3',5'-bisphosphate + estradiol 3-sulfate (enzyme does not distinguish between estradiol and estrone, both appear to be natural substrates) [Mus musculus]; 3'-phosphoadenylylsulfate + estrone <=> adenosine 3',5'-bisphosphate + estrone 3-sulfate [Cavia porcellus, Homo sapiens, Bos taurus]
Substrates and products: 3'-phosphoadenylylsulfate + dehydroepiandrosterone <=> adenosine 3',5'-bisphosphate + dehydroepiandrosterone 3-sulfate [Mus musculus, Homo sapiens]; 3'-phosphoadenylylsulfate + estradiol <=> adenosine 3',5'-bisphosphate + estradiol 3-sulfate [Mus musculus]; 3'-phosphoadenylylsulfate + estrone <=> adenosine 3',5'-bisphosphate + estrone 3-sulfate [Rattus norvegicus]; very little reactivity toward hydroxysteroids such as dehydroepiandrosterone [Mus musculus]
Inhibitors (-): 4,4'-(hydroxy)2-3,5,'3',5'-tetrachlorobiphenyl [Homo sapiens]; 4-hydroxy-2,3,5,2',3',4',5'-heptachlorobiphenyl [Homo sapiens]; 4-hydroxy-2,3,5,3',4'-pentachlorobiphenyl [Homo sapiens]; 4-hydroxy-3,5,2',3',4'-pentachlorobiphenyl [Homo sapiens]; 4-hydroxy-3,5,3',4',5'-pentachlorobiphenyl [Homo sapiens]; 4-hydroxy-3,5,3',4'-tetrachlorobiphenyl [Homo sapiens]; 4-hydroxy-3,5,3',5'-tetrachlorobiphenyl [Homo sapiens]
KM: 0.000025 mM for estradiol [Mus musculus]
Localisation: cytosol [Cavia porcellus, Mus musculus, Homo sapiens, Rattus norvegicus]
Source tissue: adrenal gland [Cavia porcellus, Bos taurus]; epithelium (mammary epithelial cells) [Homo sapiens]; epithelium (not expressed in a host of breast cancer cell lines such as MCF-7 cells) [Homo sapiens]; placenta [Mus musculus, Homo sapiens, Bos taurus]; testis [Cavia porcellus, Homo sapiens, Rattus norvegicus]; testis (localized exclusively to Leydig cells) [Mus musculus]; uterus [Cavia porcellus, Mus musculus]
Names used: EST [Cavia porcellus, Mus musculus, Homo sapiens, Rattus norvegicus]

Kester, M.H.; Bulduk, S.; van Toor, H.; Tibboel, D.; Meinl, W.; Glatt, H.; Falany, C.N.; Coughtrie, M.W.; Schuur, A.G.; Brouwer, A.; Visser, T.J. Potent inhibition of estrogen sulfotransferase by hydroxylated metabolites of polyhalogenated aromatic hydrocarbons reveals alternative mechanism for estrogenic activity of endocrine disrupters (2002), J. Clin. Endocrinol. Metab., 87, 1142-1150.
Organisms: Homo sapiens
Protein: human
Natural substrates and products: 3'-phosphoadenylylsulfate + estradiol <=> adenosine 3',5'-bisphosphate + estradiol 3-sulfate; 3'-phosphoadenylylsulfate + estrone <=> adenosine 3',5'-bisphosphate + estrone 3-sulfate
Substrates and products: 3'-phosphoadenylylsulfate + 2-OH-1,3,7,8-tetrachlorinated dibenzo-p-dioxine <=> adenosine 3',5'-bisphosphate + 2-OH-1,3,7,8-tetrachlorinated dibenzo-p-dioxine sulfate; 3'-phosphoadenylylsulfate + 2-OH-1,3,7,8-tetrachlorinated dibenzofuran <=> adenosine 3',5'-bisphosphate + 2-OH-1,3,7,8-tetrachlorinated dibenzofuranyl sulfate; 3'-phosphoadenylylsulfate + 2-OH-3,7,8-trichlorinated dibenzo-p-dioxine <=> adenosine 3',5'-bisphosphate + 2-OH-3,7,8-trichlorinated dibenzo-p-dioxine sulfate; 3'-phosphoadenylylsulfate + 2-OH-4,2',4'-trichlorodiphenyl ether <=> adenosine 3',5'-bisphosphate + 2-OH-4,2',4'-trichlorodiphenyl ethyl sulfate; 3'-phosphoadenylylsulfate + 2-OH-4,5,3',2',3',4'-tetrachlorated biphenyl <=> adenosine 3',5'-bisphosphate + 2-OH-4,5,3',4'-tetrachlorated biphenyl sulfate; 3'-phosphoadenylylsulfate + 2-OH-6,7,8-trichlorinated dibenzofuran <=> adenosine 3',5'-bisphosphate + 2-OH-6,7,8-trichlorinated dibenzofuranyl sulfate; 3'-phosphoadenylylsulfate + 2-OH-7,8-dichlorinated dibenzo-p-dioxine <=> adenosine 3',5'-bisphosphate + 2-OH-7,8-dichlorinated dibenzo-p-dioxine sulfate; 3'-phosphoadenylylsulfate + 2-OH-7,8-dichlorinated dibenzofuran <=> adenosine 3',5'-bisphosphate + 2-OH-7,8-dichlorinated dibenzofuranyl sulfate; 3'-phosphoadenylylsulfate + 3,5,3',5'-tetrabromo-4,4'-isopropylidendiphenol <=> adenosine 3',5'-bisphosphate + 3,5,3',5'-tetrabromo-4,4'-isopropylidendiphenyl sulfate; 3'-phosphoadenylylsulfate + 3,5,3',5'-tetrachloro-4,4'-isopropylidendiphenol <=> adenosine 3',5'-bisphosphate + 3,5,3',5'- tetrachloro-4,4'-isopropylidendiphenyl sulfate; 3'-phosphoadenylylsulfate + 3-OH-2,4,7,8-tetrachlorinated dibenzofuran <=> adenosine 3',5'-bisphosphate + 3-OH-2,4,7,8-tetrachlorinated dibenzofuranyl sulfate; 3'-phosphoadenylylsulfate + 3-OH-2,6,7,8,9-pentachlorinated dibenzofuran <=> adenosine 3',5'-bisphosphate + 3-OH-2,6,7,8,9-pentachlorinated dibenzofuranyl sulfate; 3'-phosphoadenylylsulfate + 3-OH-2,6,7,8-tetrachlorinated dibenzofuran <=> adenosine 3',5'-bisphosphate + 3-OH-2,6,7,8-tetrachlorinated dibenzofuranyl sulfate; 3'-phosphoadenylylsulfate + 3-OH-4,5,3',4'-tetrachlorated biphenyl <=> adenosine 3',5'-bisphosphate + 3-OH-4,5,3',4'-tetrachlorated biphenyl sulfate; 3'-phosphoadenylylsulfate + 4,4'-(OH)2-3,5,3',5'-tetrachlorated biphenyl <=> adenosine 3',5'-bisphosphate + 4,4'-(OH)2-3,5,3',5'-tetrachlorated biphenyl sulfate; 3'-phosphoadenylylsulfate + 4-hydroxy-2,3,5,3',4'-pentachlorobiphenyl <=> adenosine 3',5'-bisphosphate + 4-hydroxy-2,3,5,3',4'-pentachlorobiphenyl sulfate; 3'-phosphoadenylylsulfate + 4-hydroxy-3,2',3',4',5'-pentachlorobiphenyl <=> adenosine 3',5'-bisphosphate + 4-hydroxy-3,2',3',4',5'-pentachlorobiphenyl sulfate; 3'-phosphoadenylylsulfate + 4-OH-1,3,6,7-tetrachlorinated dibenzofuran <=> adenosine 3',5'-bisphosphate + 4-OH-1,3,6,7-tetrachlorinated dibenzofuranyl sulfate; 3'-phosphoadenylylsulfate + 4-OH-2',4',6'-tribromodiphenyl ether <=> adenosine 3',5'-bisphosphate + 4-OH-2',4',6'-tribromodiphenyl ethyl sulfate; 3'-phosphoadenylylsulfate + 4-OH-3',2',4',6'-tetrabromodiphenyl ether <=> adenosine 3',5'-bisphosphate + 4-OH-3',2',4',6'-tetrabromodiphenyl ethyl sulfate; 3'-phosphoadenylylsulfate + 4-OH-3',5,2',4',6'-pentabromodiphenyl ether <=> adenosine 3',5'-bisphosphate + 4-OH-3',5,2',4',6'- pentabromodiphenyl ethyl sulfate; 3'-phosphoadenylylsulfate + 4-OH-3,3',4'-trichlorated biphenyl <=> adenosine 3',5'-bisphosphate + 4-OH-3,3',4'-trichlorated biphenyl sulfate; 1-hydroxy-2,4,7,8-tetrachlorodibenzofuran is no substrate
Inhibitors (-): 2-hydroxy-1,3,7,8-tetrachlorodibenzo-p-dioxin; 2-hydroxy-7,8-dichlorodibenzo-p-dioxin; 2-hydroxy-7,8-dichlorodibenzofuran; 3,3',5,5'-tetrachlorobisphenol A; 3-hydroxy-2,4,7,8,9-pentachlorodibenzofuran; 3-hydroxy-2,4,7,8-tetrachlorodibenzofuran; 4,4'-isopropyl idenediphenol-3,3',5,5'-tetrachlorobisphenol; 4,4'-isopropylidenediphenol; 4-hydroxy-2,3,4,5,6-pentabromodiphenylether; native liver enzyme is less potently inhibited than recombinant SULT1E1
Ki: 0.000002 mM for 2-hydroxy-7,8-dichlorodibenzo-p-dioxin (pH 7.2, 37°C); 0.00000615 mM for 3-hydroxy-2,4,7,8,9-pentachlorodibenzofuran (pH 7.2, 37°C); 0.000035 mM for 3,3',5,5'-tetrachlorobisphenol A (pH 7.2, 37°C); 0.00006 mM for 2-hydroxy-1,3,7,8-tetrachlorodibenzo-p-dioxin (pH 7.2, 37°C); 0.00015 mM for 4-hydroxy-2,3,4,5,6-pentabromodiphenylether (pH 7.2, 37°C); 0.00027 mM for 2-hydroxy-7,8-dichlorodibenzofuran (pH 7.2, 37°C); 0.014 mM for 4,4'-isopropylidenediphenol (pH 7.2, 37°C)
KM: 0.000004 mM for estradiol (pH 7.2, 37°C)
Localisation: cytosol
Source tissue: liver
Names used: SULT1E1

Pedersen, L.C.; Petrotchenko, E.; Shevtsov, S.; Negishi, M. Crystal structure of the human estrogen sulfotransferase-PAPS complex: evidence for catalytic role of Ser137 in the sulfuryl transfer reaction (2002), J. Biol. Chem., 277, 17928-17932.
Organisms: Homo sapiens
Protein: SULT1E1 (P49888) (human)
Substrates and products: 3'-phosphoadenylylsulfate + 17beta-estradiol <=> adenosine 3',5'-bisphosphate + estradiol 3-sulfate
Names used: EST

van Lipzig, M.M.; Commandeur, J.N.; de Kanter, F.J.; Damsten, M.C.; Vermeulen, N.P.; Maat, E.; Groot, E.J.; Brouwer, A.; Kester, M.H.; Visser, T.J.; Meerman, J.H. Bioactivation of dibrominated biphenyls by cytochrome P450 activity to metabolites with estrogenic activity and estrogen sulfotransferase inhibition capacity (2005), Chem. Res. Toxicol., 18, 1691-1700.
Organisms: Homo sapiens
Protein: recombinant enzyme expressed in Salmonella typhimurium
Substrates and products: 17beta-estradiol + 3'-phosphoadenylyl sulfate -> adenosine 3',5'-bisphosphate + 17beta-estradiol 3-sulfate
Inhibitors (-): 2-OH-3,2'-dibromobiphenyl; 3-OH-2,2'-dibromobiphenyl; 3-OH-4,4'-dibromobiphenyl; 4-OH-2,2'-dibromobiphenyl; 4-OH-3,4'-dibromobiphenyl; 4-OH-4'-monobromobiphenyl; 6-OH-2,2'-dibromobiphenyl
Names used: estrogen sulfotransferase; hEST

Harris, R.M.; Wood, D.M.; Bottomley, L.; Blagg, S.; Owen, K.; Hughes, P.J.; Waring, R.H.; Kirk, C.J. Phytoestrogens are potent inhibitors of estrogen sulfation: implications for breast cancer risk and treatment (2004), J. Clin. Endocrinol. Metab., 89, 1779-1787.
Organisms: Homo sapiens
Substrates and products: 3'-phosphoadenylylsulfate + estradiol -> adenosine 3',5'-bisphosphate + ?
Inhibitors (-): 3',4',7-trihydroxyisoflavone; daidzein; daidzein 4,7-bissulfate (IC50: 0.01 mM); equol (potent mixed type inhibitor); formononetin; genistein (potent mixed type inhibitor); low SULT1E1 and/or high steroid sulfatase expression in breast tumor tissue correlates with a poor prognosis for disease progression. Concentrations of isoflavonoids that may be achieved in individuals consuming a high-soy diet may inhibit SULT1E1 activity while exerting no effect on steroid sulfatase
Ki: 0.0004 mM for equol; 0.0005 mM for genistein; 0.002 mM for daidzein; 0.002 mM for 3',4',7-trihydroxyisoflavone; 0.006 mM for formononetin
IC50: 0.01 mM for daidzein 4,7-bissulfate (IC50: 0.01 mM)
Names used: estrogen sulfotransferase; SULT1E1

Luu-The, V.; Pelletier, G.; Labrie, F. Quantitative appreciation of steroidogenic gene expression in mouse tissues: new roles for type 2 5alpha-reductase, 20alpha-hydroxysteroid dehydrogenase and estrogen sulfotransferase (2005), J. Steroid Biochem. Mol. Biol., 93, 269-276.
Organisms: Mus musculus
Natural substrates and products: the role of the enzyme is most probably to protect male tissues against estronic action
Source tissue: absent in mammary gland, uterus and overy; prostate (male-specific enzyme); seminal vesicle (male-specific enzyme); testis (male-specific enzyme)
Names used: estrogen sulfotransferase; SULT1E1

Stanley, E.L.; Hume, R.; Coughtrie, M.W.H. Expression profiling of human fetal cytosolic sulfotransferases involved in steroid and thyroid hormone metabolism and in detoxification (2005), Mol. Cell. Endocrinol., 240, 32-42.
Organisms: Homo sapiens
Protein: isoform SULT1E1
Substrates and products: 3'-phosphoadenylylsulfate + 17alpha-ethinylestradiol -> adenosine 3',5'-bisphosphate + ? (isoform SULT1A3)
Localisation: cytosol
Source tissue: adrenal gland (fetal, isoform SULT1E1); brain (high activity in choroid plexus, isoform SULT1E1); kidney (fetal, isoform SULT1E1); liver (adult, isoform SULT1E1); lung (fetal and adult, isoform SULT1E1)
Names used: SULT1E1

Pasqualini, J.R.; Chetrite, G.S. Correlation of estrogen sulfotransferase activity and proliferation in normal and carcinomatous human breast. A hypothesis (2007), Anticancer Res., 27, 3219-3225.
Organisms: Homo sapiens
Natural substrates and products: 3'-phosphoadenylyl sulfate + 17beta-estradiol -> adenosine 3',5'-bisphosphate + 17beta-estradiol 3-sulfate; 3'-phosphoadenylyl sulfate + estradiol -> adenosine 3',5'-bisphosphate + estradiol 3-sulfate (SULT1E1 is involved in estrogen inactivation); 3'-phosphoadenylyl sulfate + estrone -> adenosine 3',5'-bisphosphate + estrone 3-sulfate; 3'-phosphoadenylyl sulfate + estrone -> adenosine 3',5'-bisphosphate + estrone 3-sulfate (SULT1E1 is involved in estrogen inactivation); progestins, which activate the enzyme decrease cell proliferation of breast cancer cell lines, overview; SULT1E1 is involved in breast cancer cell proloferation, overview
Substrates and products: 3'-phosphoadenylyl sulfate + estradiol -> adenosine 3',5'-bisphosphate + estradiol 3-sulfate (high activity by SULT1E1, low activity by SULT1A1, EC 2.8.2.1); 3'-phosphoadenylyl sulfate + estrone -> adenosine 3',5'-bisphosphate + estrone 3-sulfate (high activity by SULT1E1, low activity by phenol sulfotransferase SULT1A1, EC 2.8.2.1)
Activators (+): 3alpha-hydroxy-tibolone (biphasic effect, inhibits at high concentrations, but stimulates at low concentrations, in MCF-7 and T4-7D cells, overview); 3alpha-tibolone (activates SULT1E1 in MCF-7 cells by 50% and 37% at low concentrations of 50 nM and 500 nM, respectively, inhibits at 0.05 mM by 63%); 3beta-hydroxy-tibolone (biphasic effect, inhibits at high concentrations, but stimulates at low concentrations, in MCF-7 and T4-7D cells, overview); 3beta-tibolone (activates SULT1E1 in MCF-7 cells by 101% and 74% at low concentrations of 50 nM and 500 nM, respectively, inhibits at 0.05 mM by 54%); 4-ene-tibolone; medrogestone; medrogestone (biphasic effect, inhibits at high concentrations, but stimulates at low concentrations, overview); nomegestrol acetate (activates SULT1E1 maximally at 500 nM by 83% in MCF-7 cells and by 69% in T-47D cells); nomegestrol acetate (stimulates at low concentrations, but has no effect at high concentrations, overview); Promegestone (activates SULT1E1 by 26% at low concentrations of 500 nM, inhibits at 0.05 mM by 41%, leads to increased and decreased expression levels, respetively); Promegestone (biphasic effect, inhibits at high concentrations, but stimulates at low concentrations, overview); tibolone (activates SULT1E1 in MCF-7 cells by 63% and 44% at low concentrations of 50 nM and 500 nM, respectively, inhibits at 0.05 mM by 64%); tibolone (biphasic effect, inhibits at high concentrations, but stimulates at low concentrations, in MCF-7 and T4-7D cells, overview)
Inhibitors (-): 3alpha-tibolone (activates SULT1E1 in MCF-7 cells by 50% and 37% at low concentrations of 50 nM and 500 nM, respectively, inhibits at 0.05 mM by 63%); 3beta-tibolone (activates SULT1E1 in MCF-7 cells by 101% and 74% at low concentrations of 50 nM and 500 nM, respectively, inhibits at 0.05 mM by 54%); 4-ene tibolone (inhibits at high concentrations of 0.05 mM by 59%); medrogestone (biphasic effect, inhibits at high concentrations, but stimulates at low concentrations, overview); Promegestone (activates SULT1E1 by 26% at low concentrations of 500 nM, inhibits at 0.05 mM by 41%, leads to increased and decreased expression levels, respetively; biphasic effect, inhibits at high concentrations, but stimulates at low concentrations, overview); tibolone (activates SULT1E1 in MCF-7 cells by 63% and 44% at low concentrations of 50 nM and 500 nM, respectively, inhibits at 0.05 mM by 64%)
Localisation: cytosol
Source tissue: breast; breast cancer cell; epithelial cell; epithelial cell (mammary); Huma-7 cell; MCF-7 cell; T-47D cell; ZR-75-1 cell
Names used: EST; estrogen sulfotransferase; estrone sulfotransferase; steroid sulfotransferase; SULT1E1